Demerecviridae DNA primase
KEGG ortholog K27324
